bacteriochlorophyll b biosynthesis (MetaCyc pathway)

7 reactions in ModelSEED biochemistry, ordered through shared intermediates.

1. 3-deacetyl-3-(1-hydroxyethyl)-bacteriochlorophyllide g <=> H2O + bacteriochlorophyllide g
  unnamed reaction, rxn43361
2. ADP + Phosphate + 2 Oxidized-ferredoxins + bacteriochlorophyllide g <=> H2O + ATP + Divinyl chlorophyllide a + 2 Reduced-ferredoxins
  unnamed reaction, rxn45832; EC 1.3.7.14
3. NADP + Bacterio-chlorophyll b <=> NADPH + 2 H+ + tetrahydrogeranylgeranyl bacteriochlorophyllide b
  unnamed reaction, rxn43703
4. NADP + tetrahydrogeranylgeranyl bacteriochlorophyllide b <=> NADPH + H+ + dihydrogeranylgeranyl bacteriochlorophyllide b
  unnamed reaction, rxn47428
5. NADP + dihydrogeranylgeranyl bacteriochlorophyllide b <=> NADPH + H+ + geranylgeranyl bacteriochlorophyllide b
  unnamed reaction, rxn46635
6. NAD + 3-deacetyl-3-(1-hydroxyethyl)-bacteriochlorophyllide g <=> NADH + H+ + bacteriochlorophyllide b
  unnamed reaction, rxn45588
7. H+ + Geranylgeranyl diphosphate + bacteriochlorophyllide b <=> PPi + geranylgeranyl bacteriochlorophyllide b
  unnamed reaction, rxn40990

Classes: Chlorophyll Biosynthesis; Porphyrin Compound Biosynthesis; Cofactor, Prosthetic Group, Electron Carrier, and Vitamin Biosynthesis